Regulon: FruR regulon
Organism: Staphylococcus carnosus subsp. carnosus TM300
Source: RegPrecise 3
Regulator type: Transcription factor
Regulation mode: repressor
Size: 3 genes in 1 operons
Method: comparative genomics reconstruction; positions are relative to the first gene's start codon
Biological process: Fructose utilization
Effector: Fructose-6-phosphate
Regulator family: DeoR
Regulator locus tag: Sca_0346
Regulog: FruR - Staphylococcaceae

Regulated operons:
- fruR-fruB-fruA. Sites: TGATTGTTTTTGAATGAAAA at -84 (score 6.2); TGAAAGATTTTGATTGAAAA at -64 (score 5.9). Genes: fruR (Sca_0346): Transcriptional repressor of the fructose operon, DeoR family; fruB (Sca_0347): 1-phosphofructokinase (EC 2.7.1.56); fruA (Sca_0348): PTS system, fructose-specific IIA component (EC 2.7.1.69) / PTS system, fructose-specific IIB component (EC 2.7.1.69) / PTS system, fructose-specific IIC component (EC 2.7.1.69).
